# auxin efflux carrier family protein
KEGG ortholog K13947
Symbol: PIN

Functional classification
  KEGG Orthology (KO) > Brite Hierarchies > Protein families: signaling and cellular processes > Transporters
  Transporters > Other transporters > Electrochemical potential-driven transporters

Genes in model organisms
  Arabidopsis thaliana (thale cress): PIN7, PIN3, PIN1, PIN6, PIN4, PIN8, PIN5, EIR1
  Oryza sativa japonica (Japanese rice): 107277804, 112936878, OsPIN5a, 4325577, OsJ_02793, OsPIN5, PIN1A, OsPIN1a, OsPIN2, OsPIN4, OsPIN5b, OsJ_32878, 4351432, 9270681

Cross-references
  GO: 0010329
  TC: 2.A.69.1

References
  Blilou I et al. The PIN auxin efflux facilitator network controls growth and patterning in Arabidopsis roots. Nature 433:39-44 (2005) doi:10.1038/nature03184
  Ganguly A et al. Differential auxin-transporting activities of PIN-FORMED proteins in Arabidopsis root hair cells. Plant Physiol 153:1046-61 (2010) doi:10.1104/pp.110.156505
